FGF-RAS-MAPK pathway activity during embryogenesis
The impact of RAS on cell differentiation in health and disease. Carla Jane Duval, et al. Biochem J. 2025 Nov 19;482(22). PMC12751050, F5

High- and low-pathway activity is observed at various stages (top) throughout development and spatio-temporally highly co-ordinated. Therefore, any correction of its aberrant function would require the same precision. See text for more details about the impact of RAS signaling at each of these stages
